Organism: Homo sapiens

Steps (the source gives no order; links and order are inferred where one step's product is used by another), forming a cycle whose starting point here is arbitrary:

Reaction 1: Complex assembly
Equation: TLE1 + HES1 -> HES1/TLE1 {active}
Compartment: nucleus
Where:
  HES1/TLE1 {active} = complex of TLE1, HES1
Evidence (PubMed): 15607978
Leads to: step 2, step 6

Reaction 2: Complex assembly
Equation: HES1/TLE1 {active} + PARP1 -> HES1/TLE1/PARP1 {active}
Compartment: nucleus
Where:
  HES1/TLE1/PARP1 {active} = complex of TLE1, PARP1, HES1
Evidence (PubMed): 15607978
Leads to: step 5, step 3, step 38

Reaction 3: Complex assembly
Equation: HES1/TLE1/PARP1 {active} -> TLE1 + HES1/PARP1 {active}
Compartment: nucleus
Enzyme or catalyst: Ca2+ | CAMKIID (CAMK2D)
Activators (+): the process platelet-derived growth factor receptor activity
Where:
  HES1/PARP1 {active} = complex of HES1 {phosphorylated residue}, PARP1 {phosphorylated residue}
Evidence (PubMed): 15607978
Leads to: step 1, step 4

Reaction 4: Complex assembly
Equation: CBP (CREBBP) + HES1/PARP1 {active} [nucleus] -> HES1/PARP1/Cbp {active} [nucleus]
Where:
  HES1/PARP1/Cbp {active} = complex of CBP (CREBBP), HES1 {phosphorylated residue}, PARP1 {phosphorylated residue}
Evidence (PubMed): 15607978
Leads to: step 5

Reaction 5: Gene expression
Product: MASH1 (ASCL1)
Compartment: nucleus
Activators (+): HES1/PARP1/Cbp {active}
Inhibitors (-): HES1/TLE1/PARP1 {active}
Evidence (PubMed): 15607978

Reaction 6: Gene expression
Product: DSCR1 (RCAN1)
Inhibitors (-): HES1/TLE1 {active} [nucleus]
Evidence (PubMed): 15866158

Reaction 7: Complex assembly
Equation: NICD (NOTCH1) {O4'-phospho-L-tyrosine} [nucleus] + SHARP/RBPJ/CtIP/CtBP/LSD1 [nucleus] -> CtIP/CtBP/LSD1 + RBPJ/NICD {active} [nucleus] + SHARP (SPEN)
Where:
  SHARP/RBPJ/CtIP/CtBP/LSD1 = complex of SHARP (SPEN), RBPJ, CtIP (RBBP8), CtBP (CTBP1), LSD1 (KDM1A)
  CtIP/CtBP/LSD1 = complex of CtIP (RBBP8), CtBP (CTBP1), LSD1 (KDM1A)
  RBPJ/NICD {active} = complex of RBPJ, NICD (NOTCH1) {O4'-phospho-L-tyrosine}
Evidence (PubMed): 8749394, 12374742, 17392792, 16287852
Leads to: step 9, step 8, step 22, step 17

Reaction 8: Gene expression
Product: HEY1
Compartment: nucleus
Activators (+): RBPJ/NICD {active}
Inhibitors (-): SHARP/RBPJ/CtIP/CtBP/LSD1
Evidence (PubMed): 11486044, 17392792, 16287852, 10964718
Leads to: step 9, step 11, step 12, step 13, step 14, step 15, step 16, degradation

Reaction 9
Equation: RBPJ/NICD {active} [nucleus] + HEY1 [nucleus] -> NICD (NOTCH1) {O4'-phospho-L-tyrosine} + HEY1/RBPJ
Where:
  HEY1/RBPJ = complex of RBPJ {inactive}, HEY1
Evidence (PubMed): 16682003
Leads to: step 10

Reaction 10
Inhibitors (-): HEY1/RBPJ

Reaction 11
Equation: MYOD/TCF3 {active} + HEY1 -> HEY1/MYOD + TCF3
Compartment: nucleus
Where:
  MYOD/TCF3 {active} = complex of TCF3, MYOD (MYOD1)
  HEY1/MYOD = complex of MYOD (MYOD1) {inactive}, HEY1
Evidence (PubMed): 10692439

Reaction 12: Gene expression
Product: VEGFR2 (KDR)
Inhibitors (-): HEY1 [nucleus]
Evidence (PubMed): 16782059

Reaction 13: Complex assembly
Equation: GATA4 {active} + HEY1 -> HEY1/GATA4
Compartment: nucleus
Where:
  HEY1/GATA4 = complex of GATA4 {inactive}, HEY1
Evidence (PubMed): 16199874

Reaction 14: Complex assembly
Equation: T-DHT/AR/Src-1 {active} + HEY1 [nucleus] -> T-DHT + HEY1/AR/Src-1 [nucleus]
Where:
  T-DHT/AR/Src-1 {active} = complex of T-DHT, Src-1 (NCOA1), AR
  T-DHT = any of DHT, testosterone
  HEY1/AR/Src-1 = complex of HEY1, AR {inactive}, Src-1 (NCOA1) {inactive}
Evidence (PubMed): 15684393

Reaction 15: Complex assembly
Equation: HEY1 + GATA1 {active} -> HES1/GATA1 {form 1}
Compartment: nucleus
Where:
  HES1/GATA1 {form 1} = complex of HEY1, GATA1 {inactive}
Evidence (PubMed): 15314183

Reaction 16: Complex assembly
Equation: GATA6 {active} + HEY1 -> HEY1/GATA6
Compartment: nucleus
Where:
  HEY1/GATA6 = complex of HEY1, GATA6 {inactive}
Evidence (PubMed): 16199874

Reaction 17: Gene expression
Product: HEY2
Compartment: nucleus
Activators (+): RBPJ/NICD {active}
Evidence (PubMed): 11095750, 11741889
Leads to: step 18, step 19, step 20, step 21

Reaction 18: Complex assembly
Equation: HEY2 + GATA4 {active} -> HEY2/GATA4
Compartment: nucleus
Where:
  HEY2/GATA4 = complex of GATA4 {inactive}, HEY2
Evidence (PubMed): 16199874, 15485867

Reaction 19
Equation: HIF1A/ARNT {active} + HEY2 -> HEY2/ARNT + HIF1A
Compartment: nucleus
Where:
  HIF1A/ARNT {active} = complex of ARNT, HIF1A
  HEY2/ARNT = complex of ARNT {inactive}, HEY2
Evidence (PubMed): 10692439

Reaction 20: Complex assembly
Equation: RUNX2 + HEY2 -> HEY2/RUNX2
Compartment: nucleus
Where:
  HEY2/RUNX2 = complex of RUNX2 {inactive}, HEY2
Evidence (PubMed): 16025100

Reaction 21: Complex assembly
Equation: HEY2 + GATA6 {active} -> HEY2/GATA6
Compartment: nucleus
Where:
  HEY2/GATA6 = complex of GATA6 {inactive}, HEY2
Evidence (PubMed): 16199874

Reaction 22
Equation: RBPJ/NICD {active} [nucleus] + HES1 [nucleus] -> HES1/RBPJ + NICD (NOTCH1) {O4'-phospho-L-tyrosine}
Where:
  HES1/RBPJ = complex of RBPJ {inactive}, HES1
Evidence (PubMed): 16682003

Reaction 23
Equation: GATA1/p300 {active} + HES1 -> HES1/GATA1 {form 2} + p300 (EP300)
Compartment: nucleus
Where:
  GATA1/p300 {active} = complex of p300 (EP300), GATA1 {acetylated residue}
  HES1/GATA1 {form 2} = complex of GATA1 {inactive}, HES1
Evidence (PubMed): 15563463
Leads to: step 24, step 25

Reaction 24: Complex assembly
Equation: NICD (NOTCH1) {O4'-phospho-L-tyrosine} [nucleus] + p300 (EP300) [nucleus] + MAML1-2 + RBPJ/NCoR/HDAC1 [nucleus] -> HDAC1 + RBPJ/NICD/MAML1-2/p300 {active} [nucleus] + NCoR
Where:
  MAML1-2 = any of MAML1, MAML2
  RBPJ/NCoR/HDAC1 = complex of HDAC1, NCoR, RBPJ
  NCoR = any of NCoR2 (NCOR1), NCoR1 (NCOR2)
  RBPJ/NICD/MAML1-2/p300 {active} = complex of RBPJ, p300 (EP300), NICD (NOTCH1) {O4'-phospho-L-tyrosine}, MAML1-2
Evidence (PubMed): 8749394, 12370315, 9694793, 11101851, 11604511
Leads to: step 26, step 27, step 28, step 29

Reaction 25: Complex assembly
Equation: MAML1-2 [nucleus] + NICD (NOTCH1) {O4'-phospho-L-tyrosine} [nucleus] + p300 (EP300) [nucleus] + SHARP/RBPJ [nucleus] -> RBPJ/NICD/MAML1-2/p300 {active} [nucleus] + SHARP (SPEN)
Where:
  SHARP/RBPJ = complex of SHARP (SPEN), RBPJ
Evidence (PubMed): 8749394, 12370315, 12374742, 11101851, 11604511
Leads to: step 26, step 27, step 28, step 29

Reaction 26: Gene expression
Product: HES1
Compartment: nucleus
Activators (+): RBPJ/NICD/MAML1-2/p300 {active}
Inhibitors (-): TWIST1
Evidence (PubMed): 10747963, 12370315, 9694793, 11101851, 11604511, 9570950, 10205173, 7566092

Reaction 27: Gene expression
Product: HES1
Compartment: nucleus
Activators (+): RBPJ/NICD/MAML1-2/p300 {active}
Inhibitors (-): RBPJ/NCoR/HDAC1
Evidence (PubMed): 9570950, 12370315, 10205173, 9694793, 11101851, 7566092, 11604511

Reaction 28: Gene expression
Product: HES1
Compartment: nucleus
Activators (+): RBPJ/NICD/MAML1-2/p300 {active}
Inhibitors (-): SHARP/RBPJ
Evidence (PubMed): 12370315, 9570950, 12374742, 10205173, 11101851, 7566092, 11604511

Reaction 29: Gene expression
Product: HES1
Compartment: nucleus
Activators (+): the process transcription factor binding | RBPJ/NICD/MAML1-2/p300 {active}
Inhibitors (-): HES1
Evidence (PubMed): 12370315, 15546612, 11101851, 11604511, 9570950, 10205173, 10913198, 7566092

Reaction 30: Complex assembly
Equation: Myb + HES1 -> HES1/Myb {active}
Compartment: nucleus
Where:
  HES1/Myb {active} = complex of Myb, HES1
Evidence (PubMed): 11287612
Leads to: step 31

Reaction 31: Gene expression
Product: CD4
Inhibitors (-): HES1/Myb {active} [nucleus]
Evidence (PubMed): 9819403, 11287612

Reaction 32: Complex assembly
Equation: RUNX2 + RB1 + HES1 -> HES1/RB1/RUNX2 {active}
Compartment: nucleus
Where:
  HES1/RB1/RUNX2 {active} = complex of RUNX2, RB1, HES1
Evidence (PubMed): 16753023
Leads to: step 33

Reaction 33: Gene expression
Product: Osteocalcin (BGLAP)
Activators (+): HES1/RB1/RUNX2 {active} [nucleus]
Evidence (PubMed): 16753023

Reaction 34: Complex assembly
Equation: Jak2 {active, O4'-phospho-L-tyrosine at 1007, O4'-phospho-L-tyrosine at 1008} + HES1 [nucleus] -> HES1/JAK2 {active} [nucleus]
Where:
  HES1/JAK2 {active} = complex of Jak2 {O4'-phospho-L-tyrosine at 1007, O4'-phospho-L-tyrosine at 1008}, HES1
Evidence (PubMed): 15156153
Leads to: step 35

Reaction 35
Equation: STAT3 -> STAT3 {O4'-phospho-L-tyrosine at 705}
Compartment: nucleus
Enzyme or catalyst: HES1/JAK2 {active}
Evidence (PubMed): 15156153

Reaction 36: Complex assembly
Equation: HES6 + HES1 -> HES1/HES6 {active}
Compartment: nucleus
Where:
  HES1/HES6 {active} = complex of HES6, HES1
Evidence (PubMed): 10851137
Leads to: step 37, step 38

Reaction 37: Gene expression
Product: Neurogenin 3 (NEUROG3)
Activators (+): HES1/HES6 {active} [nucleus]
Evidence (PubMed): 12972610, 11334435

Reaction 38: Gene expression
Product: MASH1 (ASCL1)
Compartment: nucleus
Activators (+): HES1/HES6 {active}
Inhibitors (-): HES1/TLE1/PARP1 {active}
Evidence (PubMed): 15607978, 10851137

Reaction 39: Complex assembly
Equation: HEY1-2 + HES1 -> HES1/HEY1-2 {active}
Compartment: nucleus
Where:
  HES1/HEY1-2 {active} = complex of HEY1-2, HES1
Evidence (PubMed): 11486045
Leads to: step 40

Reaction 40: Gene expression
Product: E2F1
Compartment: nucleus
Inhibitors (-): HES1/HEY1-2 {active}
Evidence (PubMed): 15467735

Reaction 41: Gene expression
Product: PTGDS
Compartment: nucleus
Activators (+): the process transcription factor binding
Inhibitors (-): HES1
Evidence (PubMed): 12488457

Reaction 42: Gene expression
Product: GHR
Activators (+): the process transcription factor binding
Inhibitors (-): HES1 [nucleus]
Evidence (PubMed): 19116245

Reaction 43: Gene expression
Product: GAA
Activators (+): the process transcription factor binding
Inhibitors (-): YY1 | HES1 [nucleus]
Evidence (PubMed): 12065598, 11038350

Reaction 44: Gene expression
Product: p27Kip1 (CDKN1B)
Activators (+): the process transcription factor binding
Inhibitors (-): HES1 [nucleus]
Evidence (PubMed): 15870295

Reaction 45: Complex assembly
Equation: PTF1A + HES1 -> HES1/PTF1A
Compartment: nucleus
Where:
  HES1/PTF1A = complex of PTF1A {inactive}, HES1
Evidence (PubMed): 16201968

Participating genes (48): AR, ARNT, ASCL1, BGLAP, CAMK2D, CD4, CDKN1B, CREBBP, CTBP1, E2F1, EP300, GAA, GATA1, GATA4, GATA6, GHR, HDAC1, HES1, HES6, HEY1, HEY2, HIF1A, JAK2, KDM1A, KDR, MAML1, MAML2, MYB, MYOD1, NCOA1, NCOR1, NCOR2, NEUROG3, NOTCH1, PARP1, PTF1A, PTGDS, RB1, RBBP8, RBPJ, RCAN1, RUNX2, SPEN, STAT3, TCF3, TLE1, TWIST1, YY1

These steps make up the pathway: Notch-mediated HES/HEY network
NCI-Nature Pathway Interaction Database hes_heypathway

Outcomes:
- degradation: activators (+): HEY1